Relations of Homo sapiens AK3 in Recon X, through Pathway Commons
These relations were computed from reaction records, so a cited paper may support only one of the underlying steps.

AK3 catalyses a step that follows the step catalysed by ACSL1 [PMID 9784915, 10479480, 10548543, 10675551, 11485571, 11707336]; ACSL3 [PMID 9784915, 10479480, 10675551, 11485571, 11707336]; ACSL4 [PMID 9784915, 10479480, 10675551, 11485571, 11707336]; ACSL5 [PMID 9784915, 10479480, 10675551, 11485571, 11707336]; ACSM1 [PMID 218813, 3297476, 10434065, 11470804, 11485571, 12616642]; ACSS1 [PMID 218813, 4326157, 11150295, 11485571, 16788062, 17762044]; AK2 [PMID 195572, 8843353, 9434148, 11485571]; ALDH1A3 [PMID 11078702, 11485571]; ALDH3A1 [PMID 11078702, 11485571]; ALDH3B1 [PMID 11078702, 11485571]; ALDH3B2 [PMID 11078702, 11485571]; GMPS [PMID 4073493, 8089153, 11485571]; HLCS [PMID 11485571]; NME4 [PMID 9099850, 11485571].
AK3 catalyses a step that precedes the step catalysed by ACSL1 [PMID 9784915, 10479480, 10675551, 11485571, 11707336]; ACSL3 [PMID 9784915, 10479480, 10675551, 11485571, 11707336]; ACSL4 [PMID 9784915, 10479480, 10675551, 11485571, 11707336]; ACSL5 [PMID 9784915, 10479480, 10675551, 11485571, 11707336]; AK2 [PMID 195572, 8843353, 9434148, 11485571]; ALDH1A3 [PMID 11078702, 11485571]; ALDH3A1 [PMID 11078702, 11485571]; ALDH3B1 [PMID 11078702, 11485571]; ALDH3B2 [PMID 11078702, 11485571]; ATP5F1A [PMID 11485571, 11959398, 12110673, 15528193]; ATP5F1B [PMID 11485571, 11959398, 12110673, 15528193]; ATP5F1C [PMID 11485571, 11959398, 12110673, 15528193]; ATP5F1D [PMID 11485571, 11959398, 12110673, 15528193]; ATP5F1E [PMID 11485571, 11959398, 12110673, 15528193]; ATP5MC1 [PMID 11485571, 11959398, 12110673, 15528193]; ATP5MC2 [PMID 11485571, 11959398, 12110673, 15528193]; ATP5MC3 [PMID 11485571, 11959398, 12110673, 15528193]; ATP5ME [PMID 11485571, 11959398, 12110673, 15528193]; ATP5MF [PMID 11485571, 11959398, 12110673, 15528193]; ATP5MG [PMID 11485571, 11959398, 12110673, 15528193]; ATP5PB [PMID 11485571, 11959398, 12110673, 15528193]; ATP5PD [PMID 11485571, 11959398, 12110673, 15528193]; ATP5PF [PMID 11485571, 11959398, 12110673, 15528193]; CPS1 [PMID 1550832, 11485571]; NME4 [PMID 9099850, 11485571].
AK3 catalyses a step that precedes the step catalysed by NSF [PMID 11485571, 11959398, 12110673, 15528193]; SLC25A19 [PMID 11226231, 11485571].
AK3 controls consumption of ADP [PMID 11485571]; GDP(3-) [PMID 11485571]; adenosine 5'-monophosphate [PMID 11485571].
AK3 controls production of ADP [PMID 11485571]; GDP(3-) [PMID 218813, 11485571]; adenosine 5'-monophosphate [PMID 11485571].